Integrative Multi-omics Module Network Inference with Lemon-Tree
Integrative Multi-omics Module Network Inference with Lemon-Tree. Eric Bonnet, et al. PLoS Comput Biol. 2015 Feb;11(2):e1003983. PMC4332478, Fig 3

Copy number alterations for a selection of predicted hub regulators are indicated for canonical glioblastoma signaling pathways p53, RB and RTK/PI3K. Genes selected by the algorithm are indicated in black boxes, while light grey boxes depict genes that were not selected by the algorithm but are key factors for the pathway. Purple hexagons indicate phenotypes. Percentage of copy gain or loss is indicated by value and by color shades of red for gene gains and green for gene losses. The values are taken from GISTIC putative calls for low-levels gains or single-copy losses on 563 glioblastoma samples (data from the Broad institute).

Possible Homo sapiens genes, matched automatically to the figure's text: FGFR3, INSR, EGFR, PDGFRA, KRIT1, PTEN, CDK4, CDKN2B, CDKN2A, RB1, MYCN, MDM2, TP53, CCNE1, MDM4, KLLN
